MNXR131360: reaction in the MetaNetX namespace

Reaction: 3-fluoropyruvic acid [side 1] = 3-fluoropyruvic acid [side 2]
Mass and charge balanced. Transport between compartments.
Compounds:
- 3-fluoropyruvic acid (MNXM36454; chebi:55521), C3H3FO3, charge 0, SMILES O=C(O)C(=O)CF

The same reaction in each source database:
- SABIO-RK 12474: 3-Fluoropyruvate [inside] <=> 3-Fluoropyruvate [outside]
